# hsa-miR-483-5p

Organism: Homo sapiens
Source: DIANA-TarBase

Experimentally supported targets (24):
DLAT, MOCOS, SERPINE1, HGSNAT, SGTA, KIF3B, AMFR, MEAF6, COPA, RFLNB, CKAP4, TMEM214, MAFG, NFIX, PRKAR1A, COG5, ZNF207, PIKFYVE, CREBRF, EPG5, RRBP1, SLC6A4, ZSCAN29, ARB2A
